Patulin
Mus musculus, Comparative Toxicogenomics Database, MeSH D010365

Patulin results in increased expression of mRNA:
- Psma2, Psma5, Psma7, Psma8, Psmc1, Psmd2, Psmd3, Psmd4 (PMID 35367319)
- Akt3, Dnmt1, Mapk1, Mapk14, Mbd2 (PMID 38806716)

Patulin results in increased expression of protein:
- Bax, Cdkn1a, Trp53 (PMID 19000704)
- Fos, Jun (PMID 21964610)
- Gpt, Il1b (PMID 33217525)
- Mapk1, Mapk3 (PMID 38806716)
- Nfe2l1 (PMID 35367319)
- Slc7a11 (PMID 35772596)

Patulin results in decreased expression of mRNA:
- Adra1a, Adra2a, Dnmt3a, Dnmt3b, Pik3cd (PMID 38806716)

Patulin results in increased activity of protein:
- Casp3, Odc1 (PMID 19000704)
- Cat (PMID 26095701)

Patulin results in decreased activity of protein:
- Cat, Gsr (PMID 21964610)

Patulin results in increased phosphorylation of protein:
- Mapk1, Mapk3 (PMID 21964610)

Patulin affects the expression of mRNA:
- Adra2b (PMID 38806716)

Patulin results in decreased degradation of protein:
- Ccnb1 (PMID 34718031)

Patulin results in increased expression of:
- Trp53 (PMID 26095701)

Interactions in context:
- crocin inhibits the reaction [Patulin results in increased activity of CAT protein] (PMID 26584762)
- Tetradecanoylphorbol Acetate inhibits the reaction [Patulin results in decreased activity of CAT protein] (PMID 21964610)
- NFE2L1 protein affects the reaction [Patulin results in increased expression of PSMA2 mRNA] (PMID 35367319)
- NFE2L1 protein affects the reaction [Patulin results in increased expression of PSMA5 mRNA] (PMID 35367319)
- NFE2L1 protein affects the reaction [Patulin results in increased expression of PSMA7 mRNA] (PMID 35367319)
- NFE2L1 protein affects the reaction [Patulin results in increased expression of PSMA8 mRNA] (PMID 35367319)
- NFE2L1 protein affects the reaction [Patulin results in increased expression of PSMC1 mRNA] (PMID 35367319)
- NFE2L1 protein affects the reaction [Patulin results in increased expression of PSMD2 mRNA] (PMID 35367319)
- NFE2L1 protein affects the reaction [Patulin results in increased expression of PSMD3 mRNA] (PMID 35367319)
- NFE2L1 protein affects the reaction [Patulin results in increased expression of PSMD4 mRNA] (PMID 35367319)
- NFE2L1 protein affects the susceptibility to Patulin (PMID 35367319)

Effects on cell and tissue processes:
- [NFE2L1 protein affects the susceptibility to Patulin] which affects aggresome assembly, in Embryo, Mammalian, Fibroblasts, Cells, Cultured (PMID 35367319)
- crocin inhibits the reaction [Patulin results in increased apoptotic process], in Heart (PMID 26095701)
- Patulin results in increased apoptotic process, in Heart (PMID 26095701)
- crocin inhibits the reaction [Patulin results in decreased cell redox homeostasis], in Liver (PMID 26584762)
- crocin inhibits the reaction [Patulin results in decreased cell redox homeostasis], in Kidney (PMID 26584762)
- Patulin results in decreased cell redox homeostasis, in Liver (PMID 26584762)
- Patulin results in decreased cell redox homeostasis, in Kidney (PMID 26584762)
- [NFE2L1 protein affects the susceptibility to Patulin] which affects cellular metabolic process, in Embryo, Mammalian, Fibroblasts, Cells, Cultured (PMID 35367319)
- Patulin affects cell volume homeostasis, in Hepatocytes (PMID 33217525)
- Patulin affects chromosome localization, in Oocytes (PMID 34718031)
- Patulin promotes the reaction [[Folic Acid results in increased detection of oxidative stress] which results in increased abundance of Malondialdehyde], in Kidney (PMID 35772596)
- Patulin affects DNA methylation on cytosine, in Kidney (PMID 38806716)
- [Patulin affects DNA methylation on cytosine] which results in decreased abundance of 5-Methylcytosine, in Kidney (PMID 38806716)
- Patulin affects gamma-tubulin complex localization, in Oocytes, Spindle Apparatus (PMID 34718031)
- crocin inhibits the reaction [Patulin affects glutathione metabolic process], in Liver (PMID 26584762)
- crocin inhibits the reaction [Patulin affects glutathione metabolic process], in Kidney (PMID 26584762)
- crocin inhibits the reaction [[Patulin affects glutathione metabolic process] which results in decreased abundance of Glutathione], in Liver (PMID 26584762)
- crocin inhibits the reaction [[Patulin affects glutathione metabolic process] which results in decreased abundance of Glutathione], in Kidney (PMID 26584762)
- Patulin affects glutathione metabolic process, in Liver (PMID 26584762)
- Patulin affects glutathione metabolic process, in Kidney (PMID 26584762)
- [Patulin affects glutathione metabolic process] which results in decreased abundance of Glutathione, in Liver (PMID 26584762)
- [Patulin affects glutathione metabolic process] which results in decreased abundance of Glutathione, in Kidney (PMID 26584762)
- Patulin promotes the reaction [[Folic Acid affects glutathione metabolic process] which results in decreased abundance of Glutathione], in Kidney (PMID 35772596)
- Patulin promotes the reaction [Folic Acid results in decreased glutathione peroxidase activity], in Kidney (PMID 35772596)
- Patulin results in decreased glutathione peroxidase activity, in Kidney (PMID 35772596)
- Patulin affects homologous chromosome orientation involved in meiotic metaphase I plate congression, in Oocytes (PMID 34718031)
- Patulin promotes the reaction [[Folic Acid affects iron ion homeostasis] which results in increased abundance of Iron], in Kidney (PMID 35772596)
- Patulin results in increased lipid catabolic process, in Heart (PMID 26095701)
- crocin inhibits the reaction [Patulin results in increased lipid oxidation], in Liver (PMID 26584762)
- crocin inhibits the reaction [Patulin results in increased lipid oxidation], in Kidney (PMID 26584762)
- crocin inhibits the reaction [[Patulin results in increased lipid oxidation] which results in increased abundance of Malondialdehyde], in Liver (PMID 26584762)
- crocin inhibits the reaction [[Patulin results in increased lipid oxidation] which results in increased abundance of Malondialdehyde], in Kidney (PMID 26584762)
- Patulin results in increased lipid oxidation, in Liver (PMID 26584762)
- Patulin results in increased lipid oxidation, in Kidney (PMID 26584762)
- [Patulin results in increased lipid oxidation] which results in increased abundance of Malondialdehyde, in Liver (PMID 26584762)
- [Patulin results in increased lipid oxidation] which results in increased abundance of Malondialdehyde, in Kidney (PMID 26584762)
- Patulin results in decreased oocyte maturation, in Oocytes (PMID 34718031)
- crocin inhibits the reaction [Patulin results in increased positive regulation of superoxide dismutase activity], in Liver (PMID 26584762)
- crocin inhibits the reaction [Patulin results in increased positive regulation of superoxide dismutase activity], in Kidney (PMID 26584762)
- Patulin results in increased positive regulation of superoxide dismutase activity, in Liver (PMID 26584762)
- Patulin results in increased positive regulation of superoxide dismutase activity, in Kidney (PMID 26584762)
- crocin inhibits the reaction [Patulin results in increased protein oxidation], in Liver (PMID 26584762)
- crocin inhibits the reaction [Patulin results in increased protein oxidation], in Kidney (PMID 26584762)
- Patulin results in increased protein oxidation, in Heart (PMID 26095701)
- Patulin results in increased protein oxidation, in Liver (PMID 26584762)
- Patulin results in increased protein oxidation, in Kidney (PMID 26584762)
- [NFE2L1 protein affects the susceptibility to Patulin] which affects protein ubiquitination, in Embryo, Mammalian, Fibroblasts, Cells, Cultured (PMID 35367319)
- Patulin affects reactive oxygen species metabolic process, in Oocytes (PMID 34718031)
- [Patulin affects reactive oxygen species metabolic process] which results in increased abundance of Reactive Oxygen Species, in Oocytes (PMID 34718031)
- Patulin affects regulation of mitochondrial membrane potential, in Oocytes, Mitochondria (PMID 34718031)
- Patulin results in decreased spindle assembly involved in female meiosis I, in Oocytes, Spindle Apparatus (PMID 34718031)
- Patulin results in increased superoxide dismutase activity, in Heart (PMID 26095701)
